A lipid-related gene of Arabidopsis thaliana (LIPID MAPS Proteome Database).

EC Number: 3.1.3.-
Biophysicochemical Properties: pH dependence: Optimum pH is 7.0. {ECO:0000269 PubMed:17652095};
Disruption Phenotype: No visible phenotype under normal growth conditions. {ECO:0000269 PubMed:17652095}.
Enzyme Regulation: Inhibited by Mg(2+). {ECO:0000269 PubMed:17652095}.
Function: Exhibits phosphatidate phosphatase (PAP) activity in vitro. May play a secondary role as PAP in plastids. {ECO:0000269 PubMed:17652095}.
Similarity: Belongs to the PA-phosphatase related phosphoesterase family. {ECO:0000305}.
Subcellular Location: Plastid, chloroplast inner membrane {ECO:0000305 PubMed:17652095}; Multi-pass membrane protein {ECO:0000305 PubMed:17652095}.
Tissue Specificity: Expressed in root tips, root branch points, cotyledons and leaves. {ECO:0000269 PubMed:17652095}.
BioCyc pathways: triacylglycerol biosynthesis
GO function: phosphatidate phosphatase activity (IDA)
GO process: dephosphorylation (IDA); diacylglycerol biosynthetic process (IDA)
GO component: chloroplast (IDA); integral component of membrane (IEA); plastid inner membrane (IEA)
Domains: Phosphatidic acid phosphatase type 2/haloperoxidase

The entry described above is AT5G66450, lipid phosphate phosphatase epsilon 2 (Arabidopsis thaliana).